Organism: Homo sapiens
Source: PhosphoSitePlus regulatory sites

Modified sites with a known effect (3):
- S12 phosphorylation: RRRARVGsPSGDAAS | function: molecular association, regulation; enzymatic activity, inhibited | other binding: DNA (disrupted) | PMID 23933132
- T21 phosphorylation: SGDAASStPPSTRFP | function: molecular association, regulation; enzymatic activity, inhibited | other binding: DNA (disrupted) | PMID 23933132
- S372 phosphorylation: HQHSCCEsPTRLAQQ | domain DNA_pol_B_palm | function: molecular association, regulation; enzymatic activity, inhibited; protein conformation | other binding: DNA (disrupted) | note: Increase the stability of Loop1 | PMID 23933132; 31138645

Protein: POLM (DNA polymerase mu)
Protein type: DNA repair, damage; EC 2.7.7.7; Transferase
UniProt: Q9NP87
